Regulator: CAV1 (caveolin 1)
Species: Homo sapiens
Database: CollecTRI2
Regulator class: other regulator or complex
Content: signed links from curated resources and from text mining of abstracts (ExTRI2); counts in brackets are statements of an increase or a decrease

Activated targets (1):
- GJA1 (gap junction protein alpha 1): GOA
